Organism: Bos taurus
Type: enzyme
General function: Involved in 1-phosphatidylinositol-4-phosphate 5-kinase
Specific function: May act as a scaffold to localize and regulate type I PI(4)P 5-kinases to specific compartments within the cell, where they generate PI(4,5)P2 for actin nucleation, signaling and scaffold protein recruitment and conversion to PI(3,4,5)P3.

Associated metabolites
ADP

Protein: Phosphatidylinositol-4-phosphate 5-kinase-like protein 1 (gene PIP5KL1, UniProt Q17QS4, BMDBP01194)